leucine-rich repeat LGI family member 1
KEGG ortholog K25428
Symbol: LGI1

Diseases
- Familial epilepsy temporal lobe (ETL) (H00809)

Functional classification
- KEGG Orthology (KO) > Not Included in Pathway or Brite > Unclassified: signaling and cellular processes > Signaling proteins

Genes in model organisms
- Homo sapiens (human): LGI1
- Mus musculus (house mouse): Lgi1
- Rattus norvegicus (rat): Lgi1
- Danio rerio (zebrafish): lgi1a, lgi1b

References
- Chernova OB et al. A novel gene, LGI1, from 10q24 is rearranged and downregulated in malignant brain tumors. Oncogene 17:2873-81 (1998) PMID:9879993
- Kunapuli P et al. LGI1, a putative tumor metastasis suppressor gene, controls in vitro invasiveness and expression of matrix metalloproteinases in glioma cells through the ERK1/2 pathway. J Biol Chem 279:23151-7 (2004) doi:10.1074/jbc.M314192200
